MNXR164438: reaction in the MetaNetX namespace

Reaction: stellata-2,6,19-triene + 3 a reduced flavin + 3 O2 = stellatate + 3 an oxidized flavin + 4 H2O
Not balanced or not checked.
EC numbers: 1.14.14.M35

The same reaction in each source database:
- MetaCyc RXN-19730: stellata-2,6,19-triene + 3 a reduced [NADPH-hemoprotein reductase] + 3 dioxygen => stellatate + 3 an oxidized [NADPH-hemoprotein reductase] + 4 H2O + H+
